Curated chemical-gene interactions, Comparative Toxicogenomics Database
Organism: Boaedon fuliginosus

The compound results in increased activity of protein:
- CYP1A (PMID 16519311)

Compound: Tetrachlorodibenzodioxin (MeSH D013749)
